Reaction: UDP-L-rhamnose + Pelargonidin 3-O-glucoside <-> UDP + Pelargonidin 3-O-rutinoside (SABIO-RK)
Pathways: Anthocyanin biosynthesis
KEGG Reaction: R06802